Transcriptome-Based WGCNA Analysis Reveals Regulated Metabolite Fluxes between Floral Color and Scent in Narcissus tazetta Flower
Transcriptome-Based WGCNA Analysis Reveals Regulated Metabolite Fluxes between Floral Color and Scent in Narcissus tazetta Flower. Jingwen Yang, et al. Int J Mol Sci. 2021 Aug;22(15):8249. PMC8348138, F5

Three branches of MEP pathway include carotenoids biosynthesis, the biosynthesis of the phytol side chain of chlorophylls, and of diterpenoids such as gibberellins in the Narcissus flower. The red line and arrowhead in the up panel represents the terpenoids metabolic pathway, and the black line and arrowhead represents carotenoids biosynthesis; the biosynthesis of the phytol side chain of the chlorophylls pathway. The heat map shows the expression patterns of differentially expressed genes related to three branches of MEP pathway in tepals and coronas at different periods (left down). Enzyme names are shown in the gray background circle. The FPKM values of genes are labeled on the heat map. The color bar from blue to orange is upregulated; from orange to blue is down regulated: AS, anthranilate synthase; ZFPS, cis,cis-farnesyl diphosphate synthase; DXS, 1-deoxy-D-xylulose-5-phosphate synthase; DXR, 1-deoxy-D-xylulose 5-phosphate reductoisomerase; GGPP, geranylgeranyl diphosphate; GGPPS, geranyl diphosphate synthase; TPS, terpene synthase; PSY, phytoene synthase; PDS, phytoene desaturase; ZDS, zeta-carotene desaturase; CRTISO, carotene isomerase; LCY-ε, lycopene epsilon-cyclase; LCY-β, lycopene beta-cyclase; CrtZ, beta-carotene 3-hydroxylase; LUT5, beta-ring hydroxylase; LUT1, carotenoid epsilon hydroxylase; ZEP, zeaxanthin epoxidase; VDE, violaxanthin de-epoxidase; NCED, 9-cis-epoxycarotenoid dioxygenase; ABA2, xanthoxin dehydrogenase; AAO3, abscisic-aldehyde oxidase; GGR, geranylgeranyl reductase; HemL, glutamate-1-semialdehyde 2,1-aminomutase; HemE, uroporphyrinogen decarboxylase; ChlD, magnesium chelatase subunit D; CHLI, magnesium chelatase subunit I; POR, protochlorophyllide reductase; CAO, chlorophyllide a oxygenase; CLH, chlorophyllase; DVR, divinyl reductase; CHLG, chlorophyll/bacteria chlorophyll a synthase; CPS, ent-copalyl diphosphate synthetase; KS, ent-kaurene synthase; GA20OX, gibberellin 20-oxidase; GA3OX, gibberellin 3-oxidase.

Candidate Homo sapiens genes, from OCR of the figure and alias matching: POR, C2, C3, KLHL27
